Nucleic Acid Immunity and DNA Damage Response: New Friends and Old Foes
Nucleic Acid Immunity and DNA Damage Response: New Friends and Old Foes. Clara Taffoni, et al. Front Immunol. 2021;12:660560. PMC8109176, F2

Pattern Recognition Receptors are involved in regulating DNA damage repair processes. Left, The cGAS sensor can inhibit DNA Damage Responses (DDR) via two distinct mechanisms in human cells: 1) cGAS inhibits the Homologous Recombination (HR) pathway by preventing displacement loop (D-loop) formation. 2) cGAS-PARP1 interaction impedes the formation of a PARP1-based complex required for HR-mediated DNA repair. Right, STING promotes DDR in human cells through a yet to be elucidated molecular mechanism, but may rely on the control of components of the Non-Homologous End Joining DNA repair pathway, such as the DNA-PK complex. Dashed arrow between STING and DNA-PK represents the reported interaction between the two proteins (, , ). Whether this interaction is related to STING-associated DDR control is unknown.
